Slc30a5 (MGI:MGI:1916298)
Organism: Mus musculus
Type: Gene Ontology causal activity model

Annotated activities:
- Slc30a5 acts causally upstream of or within zinc ion transport [sequence orthology: PMID 10330022, PMID 11937503]
- Slc30a5 has zinc ion transmembrane transporter activity [sequence orthology: PMID 10330022]
Other statements:
- Slc30a5 (located in Golgi apparatus) [sequence orthology: PMID 10330022]
- Slc30a5 (located in apical plasma membrane) [sequence orthology: PMID 11937503]
- Slc30a5 (located in membrane) [sequence orthology: PMID 11904301]
- Slc30a5 (located in secretory granule) [sequence orthology: PMID 10330022]